Pathway figure: Model for TLR9 signaling in primary B cells in response to plasmid nucleofection
Paper: Immune Tolerance Induction to Factor IX through B Cell Gene Transfer: TLR9 Signaling Delineates between Tolerogenic and Immunogenic B Cells. Xiaomei Wang, et al. Mol Ther. 2014 Jun;22(6):1139-1150. PMC4048896, F7

Caption: Model for TLR9 signaling in primary B cells in response to plasmid nucleofection. Plasmid molecules are sensed by the endosomal DNA receptor TLR9. The resulting conformational change in TLR9 recruits the cytoplasmic adapter MyD88, resulting in induction of proinflammatory cytokine gene expression via the NF-κB pathway. The AP-3 complex interacts with activated TLR9 and facilitates its trafficking to the IRF7 endosome, whereby TLR9/MyD88 is able to activate interferon response factors that induce transcription of type I IFN genes. AP, adaptor protein; IRF, interferon regulatory factor; TLR, toll-like receptor.
